# The Monovalent Cation (K+ or Na+):Proton Antiporter-3 (CPA3) Family (TC 2.A.63)

Transporter Classification Database family. Class 2: Electrochemical Potential-driven Transporters; subclass 2.A: Porters (uniporters, symporters, antiporters). Superfamily: Na+ Transporting Mrp (Mrp) Superfamily.

The CPA3 family may consist of bacterial multicomponent K+:H+ and Na+:H+ antiporters. The best characterized such systems are the PhaABCDEFG system of Rhizobium meliloti that functions in pH adaptation and as a K+ efflux system, and the MnhABCDEFG system of Staphylococcus aureus that functions as a Na+ efflux Na+:H+ antiporter. A homologous but only partially sequenced system was earlier reported to catalyze Na+:H+ antiport in an alkalophilic Bacillus strain. PhaA and PhaD are respectively homologous to the ND5 and ND4 subunits of the H+-pumping NADH:ubiquinone oxidoreductase (TC #3.D.1). Homologous protein subunits from E. coli NADH:quinone oxidoreductase can functionally replace MrpA and MrpD in Bacillus subtilis (Moparthi et al., 2011). The seven Pha proteins are of the following sizes (in #aas) and exhibit the following putative numbers of transmembrane α-helical spanners (TMSs): A, 725 and 17; B, 257 and 5; C, 115 and 3; D, 547 and 13; E, 161 and 3; F, 92 and 3; G, 120 and 3. Thus, all are predicted to be integral membrane proteins. Corresponding values for the S. aureus Mnh system are: A, 801 and 18; B, 142 and 4; C, 113 and 3; D, 498 and 13; E, 159 and 4; F, 97 and 3; G, 118 and 3. In view of the complexity of the system and the homology with NDH family protein constituents, a complicated energy coupling mechanism, possibly involving a redox reaction, cannot be ruled out. Members of the Cation/Proton Antiporter (CPA) superfamily, the Ion Transport (IT) superfamily, and the Na+-translocating Mrp transporter superfamily can catalyze Na+/H+ antiiport (Patiño-Ruiz et al. 2022). Transport mechanisms for Na+/H+ exchangers that explain their highly pH-regulated activity profiles have been considered (Patiño-Ruiz et al. 2022).

Homologues of PhaA, B, C and D and Nha1, 2, 3 and 4 of an alkalophilic Bacillus strain are the Yuf(Mrp)T, U, V and D genes of Bacillus subtilis. In this system, YufT is believed to be responsible for Na+:H+ antiporter activity, but it does not have activity in the absence of other constituents of the operon. YufF (MrpF) appears to catalyze cholate efflux, possibly by a Na+ symport mechanism (Ito et. al, 2000). It plays a major role in Na+ extrusion (Kosono et al., 1998; Ito et.al., 1999) and is required for initiation of sporulation (Kosono et al., 2000), Additionally, another component of the operon, MrpF (equivalent to PhaF of R. meliloti) has been implicated in choline and Na+ efflux (Ito et. al., 1999). The MrpA-G proteins of B. subtilis have been shown to be present in a single multicomponent complex (Kajiyama et al., 2007). They provide Na+/H+ antiport activity and function in multiple compound resistance and pH homeostasis.

Na+ or Li+ does, but K+, Ca2+, and Mg2+ do not support significant antiport by the Gram-positive bacterial systems (2.A.63.1.2 and 3) (Swartz et al., 2007). Na+(Li+)/H+ antiporters have alkaline pH optima and apparent Km values for Na+ that are among the lowest reported for bacterial Na+/H+ antiporters. Na+/H+ antiport consumes the pmf and therefore is probably electrogenic (Swartz et al., 2007).

The mrp homolog gene cluster mrpCD1D2EFGAB (Ap-mrp) was found in a halotolerant cyanobacterium, Aphanothece halophytica, amplified, and expressed in Escherichia coli mutant TO114 (Fukaya et al., 2009). Ap-mrp complemented the salt-sensitive phenotype of strain TO114 and exhibited Na+:H+ and Li+:H+ exchange activities (Fukaya et al., 2009).

Ap-MrpB is 220 aas long and has 6 putative TMSs. TC-BLAST searchers reveal that it shows significant (e-7) similarity with protein PF1428 of Pyrococcus furiosus (TC# 3.D.1.4.1 and PhaB of Sinorhizobium meliloti (2.A.63.1.1)). The CPA3 family is characterized as being multi component K+ or Na+:H+ antiporters having seven different constituents, some resembling components of NADH dehydrogenase complexes. It is probable that this gene cluster belongs to the CPA3 family. However, the evidence presented by Fukaya et al. (2009) suggests that this subunit alone, rather than the entire complex, is sufficient for catalysis of Na+:H+ antiport. If this is the case, then the other subunits of the complex may be auxiliary subunits serving regulatory, catalytic or dissimilar functions. Several of these subunits in the presumed Mrp complex of Aphanothece halophytica are demonstrably homologous to corresponding subunits in the other CPA3 family members.

Mrp antiporters are broadly distributed among bacteria and archaea, not only in alkaliphiles. Generally, all Mrp subunits, mrpA-G, are required for enzymatic activity. Two exceptions are Mrp from the archaea Methanosarcina acetivorans and the eubacteria Natranaerobius thermophilus, which are reported to sustain Na+/H+ antiport activity with the MrpA subunit alone (Ito et al. 2017). Two large subunits of the Mrp antiporter, MrpA and MrpD, are homologous to membrane-embedded subunits of the respiratory chain complex I, NuoL, NuoM, and NuoN, and the small subunit MrpC has homology with NuoK. The functions of the Mrp antiporter include sodium tolerance and pH homeostasis in an alkaline environment, nitrogen fixation in Schizolobium meliloti, bile salt tolerance in Bacillus subtilis and Vibrio cholerae, arsenic oxidation in Agrobacterium tumefaciens, pathogenesis in Pseudomonas aeruginosa and Staphylococcus aureus, and the conversion of energy involved in metabolism and hydrogen production in archaea (Ito et al. 2017). In addition, some Mrp antiporters transport K+ and Ca2+ instead of Na+, depending on the environmental conditions. Recently, the molecular structure of the respiratory chain complex I has been elucidated. Based on this, several hypotheses concerning the substrate transport mechanism in the Mrp antiporter have been proposed. The MrpA and MrpD subunits, which are homologous to the proton transport subunit of complex I, are involved in the transport of protons and their coupling cations.

Multiple resistance and pH adaptation (Mrp) cation/proton antiporters are essential for growth of a variety of halophilic and alkaliphilic bacteria under stress conditions. Mrp-type antiporters are closely related to the membrane domain of respiratory complex I. Lee et al. 2022 determined the structure of the Mrp antiporter from Bacillus pseudofirmus by cryo-EM at 2.2 Å resolution. The structure resolves more than 99% of the side chains of the seven membrane subunits MrpA to MrpG plus 360 water molecules, including ~70 in putative ion translocation pathways. Molecular dynamics simulations based on the high-resolution structure revealed details of the antiport mechanism. Switching the position of a histidine residue between three hydrated pathways in the MrpA subunit is critical for proton transfer that drives gated trans-membrane sodium translocation. Several lines of evidence indicate that the same histidine-switch mechanism operates in respiratory complex I (Lee et al. 2022).

Multiple resistance and pH adaptation (Mrp) antiporters are multi-subunit Na+ (or K+)/H+ exchangers representing an ancestor of many essential redox-driven proton pumps, such as respiratory complex I (Steiner and Sazanov 2020). The mechanism of coupling between ion or electron transfer and proton translocation in this large protein family is unknown. Here, we present the structure of the Mrp complex from Anoxybacillus flavithermus solved by cryo-EM at 3.0 Å resolution. It is a dimer of seven-subunit protomers with 50 trans-membrane helices each. Surface charge distribution within each monomer is remarkably asymmetric, revealing probable proton and sodium translocation pathways. On the basis of the structure Steiner and Sazanov 2020 proposed a mechanism where the coupling between sodium and proton translocation is facilitated by a series of electrostatic interactions between a cation and key charged residues. This mechanism is likely to be applicable to the entire family of redox proton pumps, where electron transfer to substrates replaces cation movements (Steiner and Sazanov 2020).

The generalized reaction believed to be catalyzed by CPA3 family members is:

[K+ or Na+] (in) + H+ (out) ⇌ [K+ or Na+] (out) + H+ (in)